Caffeine
Bos taurus, Comparative Toxicogenomics Database, MeSH D002110

Effects on cell and tissue processes:
- Caffeine results in increased vasoconstriction, in Pulmonary Artery (PMID 8627549)
- cyclopiazonic acid inhibits the reaction [Caffeine results in increased vasoconstriction], in Pulmonary Artery (PMID 8627549)
- Ryanodine inhibits the reaction [Caffeine results in increased vasoconstriction], in Pulmonary Artery (PMID 8627549)
